Protein: SPO13
Species: Saccharomyces cerevisiae S288C
Database: Gene Ontology annotations (SGD)
Regulator gene: S000001056, Spo13p

Activated targets (1):
- CDC5 (S000004603), polo kinase CDC5: target of protein kinase activator activity, direct assay, PMID 38413836
